iECO26_1355: Intracellular demand
Organism: Escherichia coli O26:H11 str. 11368
7 reactions.

Boundary reactions, cytosol, leaves the system: P-Cresol; 5'-deoxyribose; Aminoacetaldehyde; S-Adenosyl-4-methylthio-2-oxobutanoate; (2R,4S)-2-methyl-2,3,3,4-tetrahydroxytetrahydrofuran; Oxamate.
Boundary reactions, periplasm, leaves the system: 2 3 2'3' Tetrakis beta hydroxymyristoyl D glucosaminyl 1 6 beta D glucosamine 1 4' bisphosphate.